Organism: Homo sapiens
Source: CollecTRI2
Regulator class: DNA-binding transcription factor
Content: signed links from curated resources and from text mining of abstracts (ExTRI2); counts in brackets are statements of an increase or a decrease

Activated targets (9):
- SHH (sonic hedgehog signaling molecule): ExTRI2, GEREDB (2 up, 0 down); PMID 9409670
- CCL28 (C-C motif chemokine ligand 28): ExTRI2; PMID 37113989
- FN1 (fibronectin 1): ExTRI2 (2 up, 0 down); PMID 36151071
- HOTAIRM1 (HOXA transcript antisense RNA, myeloid-specific 1): ExTRI2; PMID 37113989
- DOCK2 (dedicator of cytokinesis 2): ExTRI2; PMID 37113989
- SIX2 (SIX homeobox 2): ExTRI2; PMID 18485340
- F11R (F11 receptor): ExTRI2; PMID 36214988
- ITGA8 (integrin subunit alpha 8): ExTRI2; PMID 12060755
- HOXA2 (homeobox A2): ExTRI2; PMID 37113989

Repressed targets (1):
- ALDH1A2 (aldehyde dehydrogenase 1 family member A2): ExTRI2; PMID 19306865

Targets with no sign in the literature, given a positive sign by the database's default rules (2):
- RUNX2 (RUNX family transcription factor 2): ExTRI2; PMID 22916278
- SHOX2 (SHOX homeobox 2): ExTRI2; PMID 22916278

Regulator: HOXD11 (homeobox D11)
